Data on one enzyme class from the literature (BRENDA) (part 2 of 9)
Reaction: 17beta-estradiol + NAD(P)+ = estrone + NAD(P)H + H+

Reed, M.J.; Rea, D.; Duncan, L.J.; Parker, M.G. Regulation of estradiol 17beta-hydroxysteroid dehydrogenase expression and activity by retinoic acid in T47D breast cancer cells (1994), Endocrinology, 135, 4-9.
Organisms: Homo sapiens
Natural substrates and products: estrone + NADH -> estradiol-17beta + NAD+ (trans-retinoic acid increases expression of the enzyme in a dose-dependent and time-dependent manner in T47D breast cancer cells, the increased expression is associated with an increase in reductive activity of the enzyme)
Source tissue: A-431 cell; ovarian cancer cell; T47D cell

Pollow, K.; Elger, W.; Hesslinger, H.; Pollow, B. Purification and properties of the soluble 17beta-hydroxysteroid dehydrogenase of rabbit uterus (1979), Z. Naturforsch. C, 34, 726-737.
Organisms: Oryctolagus cuniculus
Substrates and products: estradiol-17beta + NAD+ <=> estrone + NADH; estradiol-17beta + NADP+ <=> estrone + NADPH; estrone + NADH <=> estradiol-17beta + NAD+; estrone + NADPH + H+ <=> estradiol-17beta + NADP+; testosterone + NADP+ -> 4-androstene-3,17-dione + NADPH + H+ (lower activity than with estradiol 17beta)
Cofactors: NAD+ (cofactor); NADH (cofactor); NADP+ (cofactor); NADPH (cofactor)
Inhibitors (-): androstenedione; androsterone; Cu2+ (CuSO4); estrone; Mg2+ (MgCl2); PCMB; progesterone; testosterone; Zn2+ (ZnCl2)
KM: 0.0416 mM for estradiol (cosubstrate NAD+); 0.0437 mM for estradiol (cosubstrate NAD+); 0.357 mM for NAD+; 0.37 mM for NADP+
Source tissue: uterus
Subunits: dimer (2 * 31000, SDS-PAGE)
Molecular weight: 31000 Da (2 * 31000, SDS-PAGE); 64000 Da (gel filtration)
pH optimum: 5.5-6.5 (reduction of estrone); 9.5-10.5 (oxidation of estradiol-17beta)
Temperature optimum: 43 °C (formation of estrone)

Adamski, J.; Husen, B.; Marks, F.; Jungblut, P.W. Purification and properties of oestradiol 17beta-dehydrogenase extracted from cytoplasmic vesicles of porcine endometrial cells (1992), Biochem. J., 288, 375-381.
Organisms: Sus scrofa
Substrates and products: 4-androstene-3,17-dione + NADPH + H+ <=> testosterone + NADP+; 5alpha-androstane-3alpha,17beta-diol + NAD+ -> androsterone + NADH + H+; 5alpha-dihydrotestosterone + NADH -> 5alpha-androstanedione + NAD+; estradiol-17beta + NAD+ -> estrone + NADH; testosterone + NADP+ -> 4-androstene-3,17-dione + NADPH + H+
Cofactors: NAD+ (cofactor)
Source tissue: uterine endometrium

Puranen, T.J.; Poutanen, M.H.; Peltoketo, H.E.; Vihko, P.T.; Vihko, R.K. Site-directed mutagenesis of the putative active site of human 17beta-hydroxysteroid dehydrogenase type 1 (1994), Biochem. J., 304, 289-293.
Organisms: Homo sapiens
Variants: H210A/H213A (decreased activity); H221A (catalytic efficiency is reduced 20fold for oxidative reaction and 11fold for the reductive reaction); Y155A (decreased activity)
Cloning: expression in Spodoptera frugiperda Sf9 cells

Deyashiki, Y.; Ohshima, K.; Nakanishi, M.; Sato, K.; Matsuura, K.; Hara, A. Molecular cloning and characterization of mouse estradiol 17beta-dehydrogenase (A-specific), a member of the aldoketoreductase family (1995), J. Biol. Chem., 270, 10461-10467.
Organisms: Mus musculus
Substrates and products: (S)-indan-1-ol + NADP+ -> indan-1-one + NADPH; 5alpha-dihydrotestosterone + NADPH -> 5alpha-androstane-3,17-dione + NADP+; 5beta-pregnan-20alpha-ol-3-one + NADPH -> 5beta-pregnane-3,20-dione + NADP+; benzene dihydrodiol + NADP+ -> catechol + NADPH; estradiol-17beta + NAD+ -> estrone + NADH; A-stereospecificity in hydrogen transfer; pregn-4-en-20alpha-ol-3-one + NADP+ -> progesterone + NADPH; testosterone + NADP+ -> 4-androstene-3,17-dione + NADPH + H+
Cofactors: NAD+ (cofactor)
KM: 0.0011 mM for 5beta-pregnan-20alpha-ol-3-one (recombinant enzyme); 0.0033 mM for 5beta-pregnan-20alpha-ol-3-one (recombinant enzyme); 0.0067 mM for 5alpha-dihydrotestosterone (recombinant enzyme); 0.0097 mM for testosterone (recombinant enzyme); 0.011 mM for estradiol-17beta (recombinant enzyme); 0.056 mM for benzene dihydrodiol (recombinant enzyme); 0.508 mM for (S)-indan-1-ol (recombinant enzyme)
kcat: 0.433 s-1 for benzene diohydrodiol (recombinant enzyme); 0.95 s-1 for estradiol-17beta (recombinant enzyme); 1.13 s-1 for 5alpha-dihydrotestosterone (recombinant enzyme); 1.73 s-1 for testosterone (recombinant enzyme); 4.2 s-1 for (S)-indan-1-ol (recombinant enzyme)
Specific activity: 2.48 µmol/min/mg
Source tissue: kidney; liver; stomach; testis
Cloning: expression in Escherichia coli

Husen, B.; Adamski, J.; Bruns, A.; Deluca, D.; Fuhrmann, K.; Moller, G.; Schwabe, I.; Einspanier, A. Characterization of 17beta-hydroxysteroid dehydrogenase type 7 in reproductive tissues of the marmoset monkey (2003), Biol. Reprod., 68, 2092-2099.
Organisms: Callithrix jacchus
Natural substrates and products: estrone + NADPH + H+ -> estradiol-17beta + NADP+ (final step in the synthesis of active estrogens, important in the maintenance of pregnancy); estrone + NADPH + H+ <=> estradiol-17beta + NADP+ (final step in the synthesis of active estrogens, important in the maintenance of pregnancy)
Substrates and products: estrone + NADPH + H+ -> estradiol-17beta + NADP+; estrone + NADPH + H+ <=> estradiol-17beta + NADP+ (reductive activity is 1.5-3fold higher than oxidative activity)
Cofactors: NADPH
Source tissue: adrenal gland; colon; corpus luteum (detectable throughout the luteal phase of the ovarian cycle and during pregnancy); jejunum; kidney; liver (high activity); not detectable in brain, colon, jejunum, pancreas, kidney, liver, adrenal, prostate, testis, uterus, lung, and spleen; not detectable in brain, lung and spleen; pancreas; placenta; prostate gland; testis; uterus

Brown, W.M.; Metzger, L.E.; Barlow, J.P.; Hunsaker, L.A.; Deck, L.M.; Royer, R.E.; Vander Jagt, D.L. 17-beta-Hydroxysteroid dehydrogenase type 1: computational design of active site inhibitors targeted to the Rossmann fold (2003), Chem. Biol. Interact., 143-144, 481-491.
Organisms: Homo sapiens
Natural substrates and products: estrone + NAD(P)H <=> estradiol-17beta + NAD(P)+ (final step in the synthesis of active estrogens)
Substrates and products: estrone + NAD(P)H <=> estradiol-17beta + NAD(P)+
Cofactors: NADH; NADPH
Inhibitors (-): gossypol (and derivatives of gossypol, competitive with respect to NAD+ in reverse reaction)
Source tissue: placenta
Application: medicine (attractive drug target in hormone-sensitive breast cancer)

Qiu, W.; Campbell, R.L.; Gangloff, A.; Dupuis, P.; Boivin, R.P.; Tremblay, M.R.; Poirier, D.; Lin, S.X. A concerted, rational design of type 1 17beta-hydroxysteroid dehydrogenase inhibitors: estradiol-adenosine hybrids with high affinity (2002), FASEB J., 16, 1829-1831.
Organisms: Homo sapiens
Natural substrates and products: estrone + NADPH + H+ -> estradiol-17beta + NADP+ (final step in the synthesis of active estrogens)
Substrates and products: 5-androstene-3beta-ol-17-one + NADPH -> 5-androstene-3beta,17beta-diol + NADP+; estrone + NADPH + H+ -> estradiol-17beta + NADP+
Cofactors: NADPH
Inhibitors (-): EM-1745 (strong competitive inhibitor, inhibition reversible, 50% inhibition at 52 nM)
Ki: 0.000003 mM for EM-1745 (pH 7.5, 37°C)
Source tissue: placenta
Crystal structure: hanging drop vapor diffusion method
Application: medicine (target for suppression of estrogen synthesis in breast cancer)

Zhu, S.J.; Li, Y.; Li, H.; Wang, Y.L.; Xiao, Z.J.; Vihko, P.; Piao, Y.S. Retinoic acids promote the action of aromatase and 17beta-hydroxysteroid dehydrogenase type 1 on the biosynthesis of 17beta-estradiol in placental cells (2002), J. Endocrinol., 172, 31-43.
Organisms: Homo sapiens
Natural substrates and products: estrone + NADPH + H+ -> estradiol-17beta + NADP+ (final step in the synthesis of active estrogens)
Substrates and products: estrone + NADPH + H+ -> estradiol-17beta + NADP+
Cofactors: NADPH
Source tissue: breast; cytotrophoblast (cultured cells, enzyme expression is stimulated with all-trans and 9-cis retinoic acid); JEG-3 cell (cultured cells, enzyme expression is stimulated with all-trans and 9-cis retinoic acid); placenta; T-47D cell (cultured cells)

Pelletier, G.; Luu-The, V.; Li, S.; Ren, L.; Labrie, F. Localization of 17beta-hydroxysteroid dehydrogenase type 1 mRNA in mouse tissues (2004), J. Mol. Endocrinol., 33, 459-465.
Organisms: Mus musculus
Natural substrates and products: estrone + NADPH + H+ -> estradiol-17beta + NADP+ (final step in the synthesis of active estrogens)
Substrates and products: estrone + NADPH + H+ -> estradiol-17beta + NADP+
Cofactors: NADPH
Localisation: cytosol
Source tissue: intermediate lobe; melanotroph; not detectable in corpora lutea, interstitial cells, anterior and posterior lobes, mammary gland, uterus, vagina, adrenal gland, kidney, liver, brain, and lung; ovarian follicle (high expression in granulosa cells of growing follicles); ovary; prostate (only in epithelial cells); skin (detectable in sebaceous glands, absent in epidermis, stroma, hair follicles and sweat glands); testis (only in germ cells, absent in seminiferous tubules and Leydig cells)

Takano, H.; Niimura, S. Changes in the activities of hydroxysteroid dehydrogenases in porcine oocytes during meiotic maturation in vitro (2002), J. Reprod. Dev., 48, 303-308.
Organisms: Sus scrofa
Natural substrates and products: estrone + NADPH + H+ -> estradiol-17beta + NADP+ (related to nuclear maturation in oocytes)
Substrates and products: estradiol-17beta + NAD+ -> estrone + NADH; estrone + NADPH + H+ -> estradiol-17beta + NADP+; testosterone + NAD+ -> 4-androstene-3,17-dione + NADH + H+
Cofactors: NAD+; NADPH
Source tissue: oocyte (cultured cells)

Fiorelli, G.; Picariello, L.; Martineti, V.; Tognarini, I.; Tonelli, F.; Brandi, M.L. Estrogen metabolism in human colorectal cancer cells (2002), J. Steroid Biochem. Mol. Biol., 81, 281-289.
Organisms: Homo sapiens
Reaction and mechanism: 17beta-estradiol + NAD(P)+ = estrone + NAD(P)H + H+ (5 isoforms with different substrate specificities and tissue distribution, 17beta-HSD1 predominantly catalyzes the reaction of estrone to estradiol-17beta, 17beta-HSD2 catalyzes the reaction of estradiol-17beta to estrone and testosterone to androstenedione, 17beta-HSD3 and 5 catalyzes the reaction of androstenedione to testosterone, 17beta-HSD4 catalyzes the reaction of estradiol-17beta to estrone with low substrate affinty)
Natural substrates and products: 4-androstene-3,17-dione + NADPH + H+ -> testosterone + NADP+ (17beta-HSD3 and 5, formation of active androgens in testis and prostate); estradiol-17beta + NADP+ -> estrone + NADPH (17beta-HSD2, important role in peripheral inactivation of androgens and estrogens, 17beta-HSD4, low substrate affinity); estrone + NADPH + H+ -> estradiol-17beta + NADP+ (17beta-HSD1, final step in the synthesis of active estrogens); testosterone + NADP+ -> 4-androstene-3,17-dione + NADPH + H+ (17beta-HSD2, important role in peripheral inactivation of androgens and estrogens)
Substrates and products: estradiol-17beta + NADP+ -> estrone + NADPH (reverse reaction catalyzed by different isoforms of the enzyme); estrone + NADPH + H+ -> estradiol-17beta + NADP+ (reverse reaction catalyzed by different isoforms of the enzyme)
Cofactors: NADP+; NADPH
Activators (+): vitamin D3 (activates oxidative activity in HCT8 and LoVo cells)
Inhibitors (-): vitamin D3 (inhibits reductive activity in HCT8 and LoVo cells)
Source tissue: colorectal cancer cell; DLD-1 cell (cultured cells, expresses 17beta-HSD isoforms 1-4); HCT-116 cell (cultured cells, expresses 17beta-HSD isoforms 1-4); HCT-8 cell (cultured cells, expresses 17beta-HSD isoforms 1-4); LoVo cell (cultured cells, expresses 17beta-HSD isoforms 1-4)

Blomquist, C.H.; Bonenfant, M.; McGinley, D.M.; Posalaky, Z.; Lakatua, D.J.; Tuli-Puri, S.; Bealka, D.G.; Tremblay, Y. Androgenic and estrogenic 17beta-hydroxysteroid dehydrogenase/17-ketosteroid reductase in human ovarian epithelial tumors: evidence for the type 1, 2 and 5 isoforms (2002), J. Steroid Biochem. Mol. Biol., 81, 343-351.
Organisms: Homo sapiens
Reaction and mechanism: 17beta-estradiol + NAD(P)+ = estrone + NAD(P)H + H+ (17beta-HSD2 and 5 catalyzes the reaction of estradiol-17beta to estrone and testosterone to androstenedione, 17beta-HSD2 also has 20alpha-HSD activity)
Natural substrates and products: estradiol-17beta + NAD(P)+ -> estrone + NAD(P)H (17beta-HSD2 and 5, key role in regulating steroid receptor occupancy in normal and tumor tissues); estrone + NADPH + H+ -> estradiol-17beta + NADP+ (17beta-HSD1, final step in the synthesis of active estrogens); testosterone + NAD(P)+ -> 4-androstene-3,17-dione + NAD(P)H (17beta-HSD2 and 5, key role in regulating steroid receptor occupancy in normal and tumor tissues)
Substrates and products: estradiol-17beta + NAD(P)+ -> estrone + NAD(P)H
Cofactors: NAD+ (most effective cofactor for 17beta-HSD 2 and 5); NADP+; NADPH (17beta-HSD1)
Inhibitors (-): diethylstilbestrol (strong inhibition)
Localisation: cytosol (17beta-HSD5); microsome (17beta-HSD2)
Source tissue: mucinous cystadenoma cell; ovary

Steckelbroeck, S.; Watzka, M.; Reissinger, A.; Wegener-Toper, P.; Bidlingmaier, F.; Bliesener, N.; Hans, V.H.; Clusmann, H.; Ludwig, M.; Siekmann, L.; Klingmuller, D. Characterisation of estrogenic 17beta-hydroxysteroid dehydrogenase (17beta-HSD) activity in the human brain (2003), J. Steroid Biochem. Mol. Biol., 86, 79-92.
Organisms: Homo sapiens
Reaction and mechanism: 17beta-estradiol + NAD(P)+ = estrone + NAD(P)H + H+ (isoforms differs in substrate specificity and tissue distribution, some enzyme forms displays also other activities such as type 4 that acts also as a short chain alcohol dehydrogenase and hydratase and type 10, that is identical to endoplasmic amyloid-beta-binding protein and mitochondrial short chain L-3-hydroxyacyl-CoA dehydrogenase)
Natural substrates and products: estradiol-17beta + NAD+ -> estrone + NADH; estrone + NADPH + H+ -> estradiol-17beta + NADP+ (final step in the synthesis of active estrogens, maintenance of a proper balance of inactive estrone and active estradiol-17beta in brain)
Substrates and products: androst-4-ene-3,17-dione + NADPH -> androst-4-ene-17beta-ol-3-one + NADP+; estrone + NADPH + H+ -> estradiol-17beta + NADP+
Cofactors: NAD+ (oxidation); NADPH (reduction)
KM: 0.003 mM for NADPH
Localisation: cytoplasm; membrane (isoforms 4 and 10)
Source tissue: adrenal cortex; brain; cardiac muscle (low level); liver (high activity); placenta (isoform 8 is highly expressed, low level of isoform 5); prostate; temporal lobe
pH optimum: 6.5-9 (estrone reduction); 9 (estradiol-17beta oxidation)
pH range: 5-9.5 (estrone reduction); 7.5-9.5 (estradiol-17beta oxidation)

Sahmi, M.; Nicola, E.S.; Silva, J.M.; Price, C.A. Expression of 17beta- and 3beta-hydroxysteroid dehydrogenases and steroidogenic acute regulatory protein in non-luteinizing bovine granulosa cells in vitro (2004), Mol. Cell. Endocrinol., 223, 43-54.
Organisms: Bos taurus
Natural substrates and products: estrone + NADPH + H+ -> estradiol-17beta + NADP+ (final step in the synthesis of active estrogens)
Substrates and products: estrone + NADPH + H+ -> estradiol-17beta + NADP+
Cofactors: NADPH
Source tissue: ovarian follicle (cultured granulosa cells, detectable in large follicles, very weak in medium follicles)

Khan, N.; Sharma, K.K.; Andersson, S.; Auchus, R.J. Human 17beta-hydroxysteroid dehydrogenases types 1, 2, and 3 catalyze bi-directional equilibrium reactions, rather than unidirectional metabolism, in HEK-293 cells (2004), Arch. Biochem. Biophys., 429, 50-59.
Organisms: Homo sapiens
Substrates and products: estradiol + NADP+ -> estrone + NADPH (the equilibrium state is 92% estradiol to 8% estrone)
Cofactors: NADP+; NADPH
Source tissue: HEK-293 cell

Poirier, D. Inhibitors of 17beta-hydroxysteroid dehydrogenases (2003), Curr. Med. Chem., 10, 453-477.
Organisms: Homo sapiens
Substrates and products: 3-methyl-O-estradiol + NAD(P)+ -> 3-methyl-O-estrone + NAD(P)H; estradiol + NAD(P)+ -> estrone + NAD(P)H
Cofactors: NAD(P)+; NAD(P)H
Inhibitors (-): (S)-2-Methoxy-6a-methyl-5,6,6a,10,10a,10b,11,12-octahydro-4bH-7-oxa-8-aza-pentaleno[2,1-a]phenanthrene; (S)-6a-Methyl-5,6,6a,10,10a,10b,11,12-octahydro-4bH-7-oxa-8-aza-pentaleno[2,1-a]phenanthren-2-ol; 1'(2')H-estra-1,3,5(10)-trieno[17,16-c]pyrazol-3-ol (IC50: 0.0041 mM); 1,2-Cyclohexanedione (40 mM, pH 8.5, t1/2: 4.4 h); 1,3,5(10),16-estratetraen-3-ol; 1,3,5(10)-estratrien-3,16beta,17beta-triol; 1,3,5(10)-estratrien-3,16beta-diol; 1,3,5(10)-estratrien-3,17alpha-diol; 1,3,5(10)-estratrien-3-ol; 1,4-dibromo-2,3-butanedione (40 mM, pH 8.5, t1/2: 0.02 h); 1,9-decanediol; 1-Chloro-4-(2,2-dichloro-1-(5-Chloro-phenyl)-ethyl)-benzene (oxidation of estradiol); 1-Chloro-4-(2,2-dichloro-1-(6-Chloro-phenyl)-ethyl)-benzene (oxidation of estradiol); 1-phenyl-1,2-propanedione (40 mM, pH 8.5, t1/2: 0.19 h); 1-[2-[4-(6-Methoxy-2-phenyl-3,4-dihydro-naphthalen-1-yl)-phenoxy]-ethyl]-pyrrolidine (oxidation of estradiol); 10-((13S,16S,17S)-3,17-Dihydroxy-13-methyl-7,8,9,11,12,13,14,15,16,17-decahydro-6H-cyclopenta[a]phenanthren-16-yl)-decanoic acid 5-(6-amino-purin-9-yl)-3,4-dihydroxy-tetrahydro-furan-2-ylmethyl ester (IC50: 140 nM); 11-((13S,17R)-17-Ethynyl-3,17-dihydroxy-13-methyl-7,8,9,11,12,13,14,15,16,17-decahydro-6H-cyclopenta[a]phenanthren-7-yl)-undecanoic acid butyl-methyl-amide; 16-difluoro-estradiol (oxidation of estradiol); 16-methylen-estra-1,3,5(10)-triene-3,17beta-diol (suicide inhibitor); 16-oxo-estrone (40 mM, pH 8.5, t1/2: 0.8-1 h, at pH 7.2 inhibition is competitive against estradiol and non-competitive against NAD+); 16alpha-bromobutyl-estradiol; 16alpha-bromopropyl-estradiol (IC50: 0.00046 mM, reduction of estrone, the inhibitor is totally inactive against type 2 17beta-HSD and type type 1 17beta-HSD); 16beta-bromobutyl-estradiol; 17(R,S)-14,15-secoestra-1,3,5(10)-trien-15-yne-3,17-diol (suicide inhibitor); 17-(1-hydroxy-prop-2-ynyl)-10,13-dimethyl-1,2,6,7,8,9,10,11,12,13,14,15,16,17-tetradecahydro-cyclopenta[a]phenanthren-3-one (suicide inhibitor); 17-deoxy-estradiol (oxidation of estradiol); 2',4',4-trihydroxy-4'-chalcone (IC50: 0.0338 mM); 2',4'-dihydroxy-chalcone (IC50: 0.0346 mM); 2,3-Butanedione (40 mM, pH 8.5, t1/2: 2 h); 2,3-Pentanedione (40 mM, pH 8.5, t1/2: 5.3 h); 3',4',5,7-tetrahydroxy-flavone (IC50: 0.0006 mM); 3',4',7-trihydroxy-isoflavone (IC50: 0.0052 mM); 3,3',4',7-tetrahydroxy-flavone; 3,5,7-trihydroxy-4'-methoxy-flavone (IC50: 15 mM); 3,5,7-trihydroxy-flavone; 3-hydroxyestra-1,3,5(10),7-tetraen-17-one (IC50: 0.0019 mM, oxidation of estradiol); 3-methoxy-1'(2')H-estra-1,3,5(10)-trieno[17,16-c]pyrazole; 3beta-hydroxy-5,16-androstadiene; 3beta-hydroxy-5-androsten-16-one; 4',5,7-trihydroxy-flavanone; 4',5,7-trihydroxy-flavone (IC50: 0.0003 mM); 4',5,7-trihydroxy-isoflavone (IC50: 0.001 mM); 4',7-dihydroxy-isoflavone (IC50: 0.01 mM); 4-hydroxychalcone (IC50: 0.016 mM); 5,7-dihydroxy-4'-methoxy-flavone; 5-androsten-3beta-ol; 5-androstene-3beta,16beta-diol; 7-hydroxy-flavanone (IC50: 0.028 mM); 7-hydroxy-flavone (IC50: 0.0009 mM); 8-((13S,16S,17S)-3,17-Dihydroxy-13-methyl-7,8,9,11,12,13,14,15,16,17-decahydro-6H-cyclopenta[a]phenanthren-16-yl)-octanoic acid 5-(6-amino-purin-9-yl)-3,4-dihydroxy-tetrahydro-furan-2-ylmethyl ester (IC50: 93 nM); 9-((13S,16S,17S)-3,17-Dihydroxy-13-methyl-7,8,9,11,12,13,14,15,16,17-decahydro-6H-cyclopenta[a]phenanthren-16-yl)-nonanoic acid 5-(6-amino-purin-9-yl)-3,4-dihydroxy-tetrahydro-furan-2-ylmethyl ester (IC50: 52 nM); arachidonic acid (0.018 mM, complete inhibition, oxidation of estradiol); Benzoic acid (13S,17R)-7-[10-(butyl-methyl-carbamoyl)-decyl]-17-ethynyl-17-hydroxy-13-methyl-7,8,9,11,12,13,14,15,16,17-decahydro-6H-cyclopenta[a]phenanthren-3-yl ester; benzyl alcohol; coumestrol (IC50: 0.0002 mM); Cyclohexanol; Cyclopentanol; diethylstilbestrol (oxidation of estradiol); estrone (oxidation of estradiol); Glyoxal (40 mM, pH 8.5, t1/2: 29 h); linoleic acid (0.018 mM, 58% inhibition, oxidation of estradiol); linolenic acid (0.018 mM, 34% inhibition, oxidation of estradiol)
Inhibitors (-): medrogestone (although the inhibitor is not selective for the type 1 17beta-HSD, it is weakly active and has a mechanism that appears to be complex, it offers new possibilities in treatment of estrogen-dependent diseases); N-n-butyl-N-methyl-11-(16'a-bromo-3',17'b-dihydroxyestra-1',3',5'(10')-trien-7'a-yl)undecanamide; N-n-butyl-N-methyl-11-(16'a-chloro-3',17'a-dihydroxyestra-1',3',5'(10')-trien-7'a-yl)undecanamide; N-n-butyl-N-methyl-11-(16'a-chloro-3',17'b-dihydroxyestra-1',3',5'(10')-trien-7'a-yl)undecanamide; N-n-butyl-N-methyl-11-(16'a-fluoro-3',17'a-dihydroxyestra-1',3',5'(10')-trien-7'a-yl)undecanamide; N-n-butyl-N-methyl-11-(16'a-fluoro-3',17'b-dihydroxyestra-1',3',5'(10')-trien-7'a-yl)undecanamide; N-n-butyl-N-methyl-11-(16'a-iodo-3',17'b-dihydroxyestra-1',3',5'(10')-trien-7'a-yl)undecanamide; N-n-Butyl-N-methyl-11-(3,17b-dihydroxyestra-1,3,5(10)-trien-7a-yl)undecanamide; nomegestrol acetate (although the inhibitor is not selective for the type 1 17beta-HSD, it is weakly active and has a mechanism that appears to be complex, it offers new possibilities in treatment of estrogen-dependent diseases); oleic acid (0.018 mM, complete inhibition, oxidation of estradiol); phenol (noncompetitive); Phenylglyoxal (40 mM, pH 8.5, t1/2: 0.33 h); testosterone (weak); tibolone (although the inhibitor is not selective for the type 1 17beta-HSD, it is weakly active and has a mechanism that appears to be complex, it offers new possibilities in treatment of estrogen-dependent diseases)
Ki: 0.00004 mM for 1,3,5(10)-estratrien-3-ol; 0.00017 mM for 1,3,5(10),16-estratetraen-3-ol; 0.00019 mM for 17-deoxy-estradiol; 0.00022 mM for 1-Chloro-4-(2,2-dichloro-1-(6-Chloro-phenyl)-ethyl)-benzene; 0.0004 mM for estrone; 0.00061 mM for 1-[2-[4-(6-Methoxy-2-phenyl-3,4-dihydro-naphthalen-1-yl)-phenoxy]-ethyl]-pyrrolidine; 0.0008 mM for diethylstilbestrol; 0.0008 mM for 1,3,5(10)-estratrien-3,16beta-diol; 0.0011 mM for 1,3,5(10)-estratrien-3,16beta,17beta-triol; 0.0018 mM for 3beta-hydroxy-5,16-androstadiene; 0.0022 mM for 1,3,5(10)-estratrien-3,17alpha-diol; 0.0025 mM for 16-difluoro-estradiol; 0.0028 mM for 1-Chloro-4-(2,2-dichloro-1-(5-Chloro-phenyl)-ethyl)-benzene; 0.0033 mM for diethylstilbestrol; 0.0037 mM for estrone; 0.006 mM for 5-androsten-3beta-ol; 0.0095 mM for 1'(2')H-estra-1,3,5(10)-trieno[17,16-c]pyrazol-3-ol; 0.0128 mM for 3-methoxy-1'(2')H-estra-1,3,5(10)-trieno[17,16-c]pyrazole; 0.0255 mM for 5-androstene-3beta,16beta-diol; 0.0368 mM for 3beta-hydroxy-5-androsten-16-one; 0.0694 mM for (S)-6a-Methyl-5,6,6a,10,10a,10b,11,12-octahydro-4bH-7-oxa-8-aza-pentaleno[2,1-a]phenanthren-2-ol; 0.4245 mM for (S)-2-Methoxy-6a-methyl-5,6,6a,10,10a,10b,11,12-octahydro-4bH-7-oxa-8-aza-pentaleno[2,1-a]phenanthrene; 0.7 mM for phenol; 2 mM for 1,9-decanediol; 9 mM for Cyclohexanol; 10 mM for benzyl alcohol; 37 mM for Cyclopentanol
IC50: 0.000052 mM for 9-((13S,16S,17S)-3,17-Dihydroxy-13-methyl-7,8,9,11,12,13,14,15,16,17-decahydro-6H-cyclopenta[a]phenanthren-16-yl)-nonanoic acid 5-(6-amino-purin-9-yl)-3,4-dihydroxy-tetrahydro-furan-2-ylmethyl ester (IC50: 52 nM); 0.000093 mM for 8-((13S,16S,17S)-3,17-Dihydroxy-13-methyl-7,8,9,11,12,13,14,15,16,17-decahydro-6H-cyclopenta[a]phenanthren-16-yl)-octanoic acid 5-(6-amino-purin-9-yl)-3,4-dihydroxy-tetrahydro-furan-2-ylmethyl ester (IC50: 93 nM); 0.00014 mM for 10-((13S,16S,17S)-3,17-Dihydroxy-13-methyl-7,8,9,11,12,13,14,15,16,17-decahydro-6H-cyclopenta[a]phenanthren-16-yl)-decanoic acid 5-(6-amino-purin-9-yl)-3,4-dihydroxy-tetrahydro-furan-2-ylmethyl ester (IC50: 140 nM); 0.0002 mM for coumestrol (IC50: 0.0002 mM); 0.0003 mM for 4',5,7-trihydroxy-flavone (IC50: 0.0003 mM); 0.00046 mM for 16alpha-bromopropyl-estradiol (IC50: 0.00046 mM, reduction of estrone, the inhibitor is totally inactive against type 2 17beta-HSD and type type 1 17beta-HSD); 0.0006 mM for 3',4',5,7-tetrahydroxy-flavone (IC50: 0.0006 mM); 0.0009 mM for 7-hydroxy-flavone (IC50: 0.0009 mM); 0.001 mM for 4',5,7-trihydroxy-isoflavone (IC50: 0.001 mM); 0.0019 mM for 3-hydroxyestra-1,3,5(10),7-tetraen-17-one (IC50: 0.0019 mM, oxidation of estradiol); 0.0041 mM for 1'(2')H-estra-1,3,5(10)-trieno[17,16-c]pyrazol-3-ol (IC50: 0.0041 mM); 0.0052 mM for 3',4',7-trihydroxy-isoflavone (IC50: 0.0052 mM); 0.01 mM for 4',7-dihydroxy-isoflavone (IC50: 0.01 mM); 0.016 mM for 4-hydroxychalcone (IC50: 0.016 mM); 0.028 mM for 7-hydroxy-flavanone (IC50: 0.028 mM); 0.0338 mM for 2',4',4-trihydroxy-4'-chalcone (IC50: 0.0338 mM); 0.0346 mM for 2',4'-dihydroxy-chalcone (IC50: 0.0346 mM); 15 mM for 3,5,7-trihydroxy-4'-methoxy-flavone (IC50: 15 mM)
KM: 0.0022 mM for 3-methyl-O-estradiol; 0.004 mM for estradiol
Localisation: cytosol; microsome
Source tissue: placenta; T-47D cell

Li, Y.; Qin, L.; Xiao, Z.J.; Wang, Y.L.; Herva, R.; Leng, J.H.; Lang, J.H.; Isomaa, V.; Piao, Y.S. Expression of P450 aromatase and 17beta-hydroxysteroid dehydrogenase type 1 at fetal-maternal interface during tubal pregnancy (2003), J. Steroid Biochem. Mol. Biol., 87, 241-246.
Organisms: Homo sapiens
Natural substrates and products: estrone + NAD(P)H -> estradiol + NAD(P)+ (normal and tubal pregancies possess identical expression of 17HSD1 in syncytiotrophoblast cells and therefore, similar estradiol production in the placenta. Association of 17HSD1 with extravillous cells indicates that the enzyme perhaps plays a role in trophoblast invasion.Increased expression of 17HSD1 in epithelial cells of fallopian tube may lead to a local estradiol supply sufficient for maintenance of tubal pregnancy)
Substrates and products: estrone + NAD(P)H -> estradiol + NAD(P)+
Cofactors: NAD+; NADH; NADP+; NADPH
Source tissue: epithelial cell (of fallopian tube. Increased expression of 17HSD1 in epithelial cells of fallopian tube may lead to a local estradiol supply sufficient for maintenance of tubal pregnancy); extravillous trophoblast (association of 17HSD1 with extravillous cells indicates that the enzyme perhaps plays a role in trophoblast invasion); fallopian tube (epithelial cells. Increased expression of 17HSD1 in epithelial cells of fallopian tube may lead to a local estradiol supply sufficient for maintenance of tubal pregnancy); no expression in villous cytotrophoblast cells; placenta (normal and tubal pregancies possess identical expression of 17HSD1 in syncytiotrophoblast cells and therefore, similar estradiol production in the placenta); syncytiotrophoblast (normal and tubal pregancies possess identical expression of 17HSD1 in syncytiotrophoblast cells and therefore, similar estradiol production in the placenta)

Cassetta, A.; Buedefeld, T.; Rizner, T.L.; Kristan, K.; Stojan, J.; Lamba, D. Crystallization, X-ray diffraction analysis and phasing of 17beta-hydroxysteroid dehydrogenase from the fungus Cochliobolus lunatus (2005), Acta Crystallogr. Sect. F, 61, 1032-1034.
Organisms: Curvularia lunata
Crystal structure: hanging-drop vapour-diffusion method, crystallization of the 17beta-HSDcl apo form and Tyr167Phe mutant, crystals diffract to 1.7 A resolution. The space group is identified as I4(1)22, with unit-call parameters a = b = 67.14, c = 266.77 A
Cloning: expression in Escherichia coli

Nakanishi, T.; Hiromori, Y.; Yokoyama, H.; Koyanagi, M.; Itoh, N.; Nishikawa, J.; Tanaka, K. Organotin compounds enhance 17beta-hydroxysteroid dehydrogenase type I activity in human choriocarcinoma JAr cells: potential promotion of 17beta-estradiol biosynthesis in human placenta (2006), Biochem. Pharmacol., 71, 1349-1357.
Organisms: Homo sapiens
Source tissue: JAR cell (choriocarcinoma JAr cell); placenta (organotin compounds are potent stimulators of 17beta-estradiol biosynthesis to enhance 17beta-HSD I activity in placenta)

Vicker, N.; Lawrence, H.R.; Allan, G.M.; Bubert, C.; Smith, A.; Tutill, H.J.; Purohit, A.; Day, J.M.; Mahon, M.F.; Reed, M.J.; Potter, B.V. Focused libraries of 16-substituted estrone derivatives and modified e-ring steroids: inhibitors of 17beta-hydroxysteroid dehydrogenase type 1 (2006), ChemMedChem, 1, 464-481.
Organisms: Homo sapiens
Natural substrates and products: estrone + NADPH + H+ -> estradiol-17beta + NADP+ (final step in synthesis of estradiol)
Substrates and products: estrone + NADPH + H+ -> estradiol-17beta + NADP+
Cofactors: NADPH
Inhibitors (-): 2-ethyl-3-sulfamoyloxy-17-oxo-estra-1,3,5(10)-trien-16-methylcarboxylic acid-S-alpha-methylbenzyl amide (50% inhibition at 0.001 mM); 2-ethyl-3-sulfamoyloxy-17-oxo-estra-1,3,5(10)-trien-16alpha/beta-methylcarboxylic acid-(5-methylpyrimidinyl-2-ylmethyl)amide (37% inhibition at 0.001 mM); 2-ethyl-3-sulfamoyloxy-17-oxo-estra-1,3,5(10)-trien-16alpha/beta-methylcarboxylic acid-(pyridine-3-ylmethyl)amide (64% inhibition at 0.01 mM)
Source tissue: T-47D cell
Application: medicine (as estradiol stimulates the growth and development of hormone-dependent breast cancer, inhibition of the final step of its synthesis is an attractive target for the treatment of this disease)

Blomquist, C.H.; Lima, P.H.; Tarrant, A.M.; Atkinson, M.J.; Atkinson, S. 17beta-Hydroxysteroid dehydrogenase (17beta-HSD) in scleractinian corals and zooxanthellae (2006), Comp. Biochem. Physiol. B Biochem. Mol. Biol., 143, 397-403.
Organisms: Montipora capitata, Tubastraea coccinea
Substrates and products: estradiol-17beta + NAD+ -> estrone + NADH + H+ (activity with NAD+ is 2.2-3.8fold lower than with NADP+, depending on sample) [Tubastraea coccinea]; estradiol-17beta + NAD+ -> estrone + NADH + H+ (activity with NAD+ is barely detectable) [Montipora capitata]; estradiol-17beta + NADP+ -> estrone + NADPH + H+ [Montipora capitata, Tubastraea coccinea]; testosterone + NADP+ -> 4-androstene-3,17-dione + NADPH + H+ (activity is 2.3-2.8fold lower than with estradiol-17beta, depending on sample) [Tubastraea coccinea]; testosterone + NADP+ -> 4-androstene-3,17-dione + NADPH + H+ (activity is 22fold lower than with estradiol-17beta) [Montipora capitata]
Cofactors: NAD+ (activity with NAD+ is 2.2-3.8fold lower than with NADP+, depending on sample) [Tubastraea coccinea]; NAD+ (activity with NAD+ is barely detectable) [Montipora capitata]; NADP+ [Montipora capitata, Tubastraea coccinea]
Inhibitors (-): chrysin (0.02 mM, about 65% inhibition) [Montipora capitata]; coumestrol (0.02 mM inhibits 90%, 0.0002 mM inhibits 50%) [Montipora capitata]; daidzein (0.02 mM, about 75% inhibition) [Montipora capitata]; genistein (0.02 mM, about 90% inhibition) [Montipora capitata]; luteolin (0.02 mM, about 40% inhibition) [Montipora capitata]
KM: 0.0058 mM for NADP+ [Montipora capitata]; 0.0113 mM for estradiol-17beta [Montipora capitata]

Husen, B.; Huhtinen, K.; Saloniemi, T.; Messinger, J.; Thole, H.H.; Poutanen, M. Human hydroxysteroid (17-beta) dehydrogenase 1 expression enhances estrogen sensitivity of MCF-7 breast cancer cell xenografts (2006), Endocrinology, 147, 5333-5339.
Organisms: Homo sapiens
Natural substrates and products: estrone + NAD(P)H + H+ <=> estradiol + NAD(P)+ (the enzyme efficiently converts estrone to estradiol and enhances the estrogen-dependent growth of cultured MCF-7 cells in the presence of hormonally less active estrone. The reaction is reversible in vitro, but in cultured cells the production of estradiol is the predominant rection in physiological conditions)
Cloning: MCF-7 cells stable transfected with an expression plasmid for human HSD17B1
Application: medicine (estrogenic response for estrone is enhanced by the local action of HSD17B1 in vivo. Thus the enzyme is a potential target for pharmacological inhibition of estrogen activation. Targeted inhibition of HSD17B1 is a promising therapeutic approach to modulate estrogen response in the target tissue with less severe side effects as compared with antiestrogens)

Enzyme: EC 1.1.1.62: 17beta-estradiol 17-dehydrogenase.
Puranen 1994, Protein: type 1 enzyme
Husen 2003, Protein: HSD17B1 (Q9GME2), Q9N0M8 (HSD17B1 (Q9GME2): marmoset monkey, isoform 1, 17beta-HSD1; Q9N0M8: marmoset monkey, isoform 7, 17beta-HSD7)
Brown 2003, Protein: 17beta-HSD1
Qiu 2002, Protein: HSD17B1 (P14061) (isotype 1, 17beta-HSD type 1)
Zhu 2002, Protein: isoform 1, 17HSD1
Pelletier 2004, Protein: isoform 1, 17beta-HSD1
Fiorelli 2002, Protein: isoforms 1-4, 17beta-HSD 1-4
Blomquist 2002, Protein: isoforms 1, 2 and 5, 17beta-HSD1, 2 and 5
Steckelbroeck 2003, Protein: isoforms 4, 5, 7, 8, 10, and 11, 17beta-HSD 4, 5, 7, 8, 10, and 11
Khan 2004, Names used: 17beta-hydroxysteroid dehydrogenases type 1; 17betaHSD1
Poirier 2003, Names used: type 1 17beta-HSD
Li 2003, Names used: 17beta-hydroxysteroid dehydrogenase type 1; 17HSD1
Cassetta 2005, Names used: 17beta-HSDcl
Nakanishi 2006, Names used: 17beta-HSD I; 17beta-hydroxysteroid dehydrogenase type I
Vicker 2006, Names used: 17beta-HSD1; 17beta-hydroxysteroid dehydrogenase type 1
Blomquist 2006, Names used: 17beta-HSD [Montipora capitata, Tubastraea coccinea]; 17beta-hydroxysteroid dehydrogenase [Montipora capitata, Tubastraea coccinea]
Husen 2006, Names used: HSD17B1; hydroxysteroid (17-beta) dehydrogenase 1